Sphingosine N-acyltransferase LAC1 (LAC1, YKL008C, UniProt P28496)

Organism: Saccharomyces cerevisiae S288C
EC: 2.3.1.297
Location: Endoplasmic reticulum membrane; Multi-pass membrane protein
General function: Involved in identical protein binding
Specific function: Component of the ceramide synthase complex required for C26-CoA-dependent ceramide synthesis. Redundant with LAG1. Facilitates ER-to-Golgi transport of GPI-anchored proteins

Reactions:
Succinyl-CoA + Sphinganine => Dihydroceramide + Coenzyme A
Sphinganine + Tetracosanoyl-CoA => N-tetracosanoylsphinganine + hydron + Coenzyme A
Sphinganine + hexacosanoyl-CoA => N-hexacosanylsphinganine + hydron + Coenzyme A
Phytosphingosine + Tetracosanoyl-CoA => N-Tetracosanoylphytosphingosine + hydron + Coenzyme A
Phytosphingosine + hexacosanoyl-CoA => N-Hexacosanoylphytosphingosine + hydron + Coenzyme A

Pathways:
Sphingolipid metabolism (PW002479); Sphingolipid metabolism (ec00600)

Metabolites:
Coenzyme A; Sphingosine; Phytosphingosine; Sphinganine; Succinyl-CoA; hexacosanoyl-CoA; N-tetracosanoylsphinganine; N-hexacosanylsphinganine; hydron; Tetracosanoyl-CoA; N-Tetracosanoylphytosphingosine; N-Hexacosanoylphytosphingosine; Dihydroceramide

Gene Ontology:
Component: cell part; membrane part; intrinsic to membrane; integral to membrane

References:
PMID 8488728, PMID 8196765, PMID 1447293, PMID 10198056, PMID 11387200, PMID 11694577, PMID 12151215, PMID 14562095, PMID 14562106, PMID 15302821, PMID 15692566, PMID 16756512, PMID 16847258